Vascular Endothelial Growth Factor receptor binding and downstream signaling pathway
Vascular Endothelial Growth Factor: An Essential Component of Angiogenesis and Fracture Healing. Brandon Beamer, et al. HSS J. 2010 Feb;6(1):85-94. PMC2821499, Fig. 1

Vascular Endothelial Growth Factor receptor binding and downstream signaling pathway. The various pathways that VEGF stimulate within endothelial cells lead to their proliferation, migration, and survival, all of which are necessary for angiogenesis. PI3K, phosphoinositide 3-kinase; Akt/PKB, protein kinase B; p38MAPK, p38 mitogen-activated protein kinase; MEK, mitogen and extracellular kinase; Erk, extracellular regulated kinase. (Reprinted with permission. © 2008 American Society of Clinical Oncology. All rights reserved. Rini, B et al: Journal of Clinical Oncology 23 (5), 2005: 1028–1043)

Possible Homo sapiens genes, matched automatically to the figure's text: AKT1, AKT2, ARAF, AKT3, RAF1, BRAF, VEGFC, KDR, VEGFB, MAP2K2, MAPK3, MAPK1, PGF, VEGFA, MAP2K1, VEGFD
